Phenylephrine (part 7 of 7)
Rattus norvegicus, Comparative Toxicogenomics Database, MeSH D010656

- EDN1 protein inhibits the reaction [Acetylcholine inhibits the reaction [Phenylephrine results in increased vasoconstriction]], in Aorta (PMID 18801486)
- EDN1 protein inhibits the reaction [Acetylcholine inhibits the reaction [Phenylephrine results in increased vasoconstriction]], in Aorta, Thoracic (PMID 24932781)
- EDN1 protein promotes the reaction [Phenylephrine results in increased vasoconstriction], in Aorta (PMID 18436224)
- EDN1 protein promotes the reaction [Phenylephrine results in increased vasoconstriction], in Aorta, Thoracic (PMID 24932781)
- Enalapril inhibits the reaction [Phenylephrine results in increased vasoconstriction], in Testis (PMID 2899445)
- Enalapril inhibits the reaction [Phenylephrine results in increased vasoconstriction], in Adipose Tissue (PMID 2899445)
- Enalapril inhibits the reaction [Phenylephrine results in increased vasoconstriction], in Muscles (PMID 2899445)
- Enalapril inhibits the reaction [Phenylephrine results in increased vasoconstriction], in Spleen (PMID 2899445)
- Enalapril inhibits the reaction [Phenylephrine results in increased vasoconstriction], in Gastrointestinal Tract (PMID 2899445)
- epigallocatechin gallate inhibits the reaction [Phenylephrine results in increased vasoconstriction], in Aorta (PMID 11501167)
- Fructose promotes the reaction [Phenylephrine results in increased vasoconstriction], in Aorta (PMID 25268984, 27287418)
- Fulvestrant inhibits the reaction [Mercuric Chloride promotes the reaction [Phenylephrine results in increased vasoconstriction]], in Aorta, Thoracic (PMID 31415774)
- furegrelate inhibits the reaction [Mercuric Chloride promotes the reaction [Phenylephrine results in increased vasoconstriction]], in Aorta, Thoracic (PMID 31415774)
- G36 compound inhibits the reaction [Mercuric Chloride promotes the reaction [Phenylephrine results in increased vasoconstriction]], in Aorta, Thoracic (PMID 31415774)
- G36 compound inhibits the reaction [Phenylephrine results in increased vasoconstriction], in Aorta, Thoracic (PMID 31415774)
- Glyburide inhibits the reaction [Cromakalim inhibits the reaction [Phenylephrine results in increased vasoconstriction]], in Aorta, Thoracic (PMID 10201690)
- Glyburide inhibits the reaction [Mexiletine promotes the reaction [Cromakalim inhibits the reaction [Phenylephrine results in increased vasoconstriction]]], in Aorta, Thoracic (PMID 10201690)
- Glyburide inhibits the reaction [Mexiletine promotes the reaction [Pinacidil inhibits the reaction [Phenylephrine results in increased vasoconstriction]]], in Aorta, Thoracic (PMID 10201690)
- Glyburide inhibits the reaction [naringenin inhibits the reaction [Phenylephrine results in increased vasoconstriction]], in Aorta (PMID 34411564)
- Glyburide inhibits the reaction [Pinacidil inhibits the reaction [Phenylephrine results in increased vasoconstriction]], in Aorta, Thoracic (PMID 10201690)
- Glyburide inhibits the reaction [Plant Extracts inhibits the reaction [Phenylephrine results in increased vasoconstriction]], in Aorta, Thoracic (PMID 15950416)
- Halothane inhibits the reaction [Phenylephrine results in increased vasoconstriction], in Aorta (PMID 8001219)
- [iberiotoxin co-treated with 4-Aminopyridine] inhibits the reaction [linsidomine inhibits the reaction [Phenylephrine results in increased vasoconstriction]], in Mesenteric Arteries (PMID 11429390)
- iberiotoxin inhibits the reaction [linsidomine inhibits the reaction [Phenylephrine results in increased vasoconstriction]], in Mesenteric Arteries (PMID 11429390)
- iberiotoxin inhibits the reaction [nothofagin inhibits the reaction [Phenylephrine results in increased vasoconstriction]], in Kidney (PMID 32554038)
- Indigo Carmine inhibits the reaction [Phenylephrine results in increased vasoconstriction], in Aorta (PMID 21860752)
- Indomethacin affects the reaction [Limonene affects the reaction [Phenylephrine results in increased vasoconstriction]], in Aorta (PMID 39551421)
- [Indomethacin co-treated with Phenylephrine] results in increased vasoconstriction, in Lung (PMID 17179254)
- Indomethacin inhibits the reaction [Acetylcholine inhibits the reaction [Phenylephrine results in increased vasoconstriction]], in Thoracic Arteries (PMID 30244120)
- Indomethacin inhibits the reaction [Aluminum Chloride promotes the reaction [Phenylephrine results in increased vasoconstriction]], in Aorta (PMID 28826906)
- Indomethacin inhibits the reaction [Aluminum Chloride promotes the reaction [Phenylephrine results in increased vasoconstriction]], in Mesenteric Arteries (PMID 28826906)
- Indomethacin inhibits the reaction [Mercuric Chloride promotes the reaction [Phenylephrine results in increased vasoconstriction]], in Aorta, Thoracic (PMID 31415774)
- Indomethacin inhibits the reaction [naringenin inhibits the reaction [Phenylephrine results in increased vasoconstriction]], in Aorta (PMID 34411564)
- Indomethacin inhibits the reaction [Phenylephrine results in increased vasoconstriction], in Mesenteric Artery, Superior (PMID 15302685)
- Indomethacin inhibits the reaction [Phenylephrine results in increased vasoconstriction], in Mesenteric Arteries (PMID 28826906)
- Indomethacin inhibits the reaction [Phenylephrine results in increased vasoconstriction], in Aorta (PMID 28826906)
- Indomethacin inhibits the reaction [Phenylephrine results in increased vasoconstriction], in Thoracic Arteries (PMID 30244120)
- Indomethacin inhibits the reaction [Phenylephrine results in increased vasoconstriction], in Aorta, Thoracic (PMID 31415774)
- INS1 protein inhibits the reaction [Phenylephrine results in increased vasoconstriction], in Aorta, Thoracic (PMID 24886175)
- Isoflurane inhibits the reaction [Phenylephrine results in increased vasoconstriction], in Aorta (PMID 8001219)
- Isoflurane inhibits the reaction [Phenylephrine results in increased vasoconstriction], in Aorta, Thoracic (PMID 1319121)
- lead acetate inhibits the reaction [Phenylephrine results in increased vasoconstriction], in Aorta (PMID 32791093)
- Lidocaine inhibits the reaction [Cromakalim inhibits the reaction [Phenylephrine results in increased vasoconstriction]], in Aorta, Thoracic (PMID 10201690)
- Lidocaine inhibits the reaction [Pinacidil inhibits the reaction [Phenylephrine results in increased vasoconstriction]], in Aorta, Thoracic (PMID 10201690)
- Limonene affects the reaction [Phenylephrine results in increased vasoconstriction], in Aorta (PMID 39551421)
- linsidomine inhibits the reaction [Phenylephrine results in increased vasoconstriction], in Mesenteric Arteries (PMID 11429390)
- Lipopolysaccharides inhibits the reaction [Acetylcholine inhibits the reaction [Phenylephrine results in increased vasoconstriction]], in Aorta, Thoracic (PMID 38229310)
- Lipopolysaccharides inhibits the reaction [Phenylephrine results in increased vasoconstriction], in Mesenteric Arteries, Arterioles (PMID 16005988)
- lisofylline inhibits the reaction [Phenylephrine results in increased vasoconstriction], in Tail, Arteries, Muscle, Smooth, Vascular (PMID 16119005)
- [Losartan co-treated with NG-Nitroarginine Methyl Ester] inhibits the reaction [lead acetate inhibits the reaction [Phenylephrine results in increased vasoconstriction]], in Aorta (PMID 32791093)
- [Losartan co-treated with NG-Nitroarginine Methyl Ester] promotes the reaction [Phenylephrine results in increased vasoconstriction], in Aorta (PMID 32791093)
- Losartan inhibits the reaction [AGT protein inhibits the reaction [Acetylcholine inhibits the reaction [Phenylephrine results in increased vasoconstriction]]], in Aorta, Thoracic (PMID 17374653)
- Losartan inhibits the reaction [Mercuric Chloride promotes the reaction [Phenylephrine results in increased vasoconstriction]], in Aorta, Thoracic (PMID 31415774)
- Losartan inhibits the reaction [Phenylephrine results in increased vasoconstriction], in Mesenteric Artery, Superior (PMID 7498971)
- Losartan inhibits the reaction [Phenylephrine results in increased vasoconstriction], in Aorta, Thoracic (PMID 31415774)
- Losartan promotes the reaction [lead acetate inhibits the reaction [Phenylephrine results in increased vasoconstriction]], in Aorta (PMID 32791093)
- Melatonin inhibits the reaction [Phenylephrine results in increased vasoconstriction], in Femoral Artery (PMID 17321519)
- Melatonin inhibits the reaction [[sodium arsenite results in increased abundance of Arsenic] promotes the reaction [Phenylephrine results in increased vasoconstriction]], in Aorta (PMID 35598369)
- Mercuric Chloride inhibits the reaction [Acetylcholine inhibits the reaction [Phenylephrine results in increased vasoconstriction]], in Kidney (PMID 33476711)
- Mercuric Chloride inhibits the reaction [NG-Nitroarginine Methyl Ester promotes the reaction [Phenylephrine results in increased vasoconstriction]], in Aorta, Thoracic (PMID 31415774)
- Mercuric Chloride promotes the reaction [Phenylephrine results in increased vasoconstriction], in Aorta, Thoracic (PMID 31415774)
- Methylene Blue inhibits the reaction [Plant Extracts inhibits the reaction [Phenylephrine results in increased vasoconstriction]], in Aorta, Thoracic (PMID 15950416)
- Mexiletine promotes the reaction [Cromakalim inhibits the reaction [Phenylephrine results in increased vasoconstriction]], in Aorta, Thoracic (PMID 10201690)
- Mexiletine promotes the reaction [Pinacidil inhibits the reaction [Phenylephrine results in increased vasoconstriction]], in Aorta, Thoracic (PMID 10201690)
- [Monocrotaline co-treated with bisindolylmaleimide I] inhibits the reaction [Phenylephrine results in increased vasoconstriction], in Lung (PMID 17179254)
- [Monocrotaline co-treated with Phenylephrine co-treated with Propofol] results in increased vasoconstriction, in Lung (PMID 17179254)
- [Monocrotaline co-treated with Phenylephrine] results in increased vasoconstriction, in Lung (PMID 17179254)
- Morphine promotes the reaction [Dextromethorphan inhibits the reaction [Phenylephrine results in increased vasoconstriction]], in Mesenteric Artery, Superior (PMID 14751409)
- N-(2-cyclohexyloxy-4-nitrophenyl)methanesulfonamide inhibits the reaction [Aluminum Chloride promotes the reaction [Phenylephrine results in increased vasoconstriction]], in Aorta (PMID 28826906)
- N-(2-cyclohexyloxy-4-nitrophenyl)methanesulfonamide inhibits the reaction [Aluminum Chloride promotes the reaction [Phenylephrine results in increased vasoconstriction]], in Mesenteric Arteries (PMID 28826906)
- N-(2-cyclohexyloxy-4-nitrophenyl)methanesulfonamide inhibits the reaction [Mercuric Chloride promotes the reaction [Phenylephrine results in increased vasoconstriction]], in Aorta, Thoracic (PMID 31415774)
- N-(2-cyclohexyloxy-4-nitrophenyl)methanesulfonamide inhibits the reaction [Phenylephrine results in increased vasoconstriction], in Aorta (PMID 28826906)
- N-(2-cyclohexyloxy-4-nitrophenyl)methanesulfonamide inhibits the reaction [Phenylephrine results in increased vasoconstriction], in Aorta, Thoracic (PMID 31415774)
- Naloxone inhibits the reaction [Morphine promotes the reaction [Dextromethorphan inhibits the reaction [Phenylephrine results in increased vasoconstriction]]], in Mesenteric Artery, Superior (PMID 14751409)
- Naltrexone promotes the reaction [Phenylephrine results in increased vasoconstriction], in Mesenteric Arteries (PMID 11448484)
- N-arachidonylglycine inhibits the reaction [Phenylephrine results in increased vasoconstriction], in Mesenteric Arteries (PMID 27890711)
- naringenin inhibits the reaction [Phenylephrine results in increased vasoconstriction], in Aorta (PMID 34411564)
- [NG-Nitroarginine Methyl Ester co-treated with N-arachidonylglycine] inhibits the reaction [Carbachol inhibits the reaction [Phenylephrine results in increased vasoconstriction]], in Mesenteric Arteries (PMID 27890711)
- [NG-Nitroarginine Methyl Ester co-treated with Phenylephrine] results in increased vasoconstriction, in Aorta, Thoracic (PMID 34902535)
- NG-Nitroarginine Methyl Ester inhibits the reaction [Indigo Carmine inhibits the reaction [Phenylephrine results in increased vasoconstriction]], in Aorta (PMID 21860752)
- NG-Nitroarginine Methyl Ester inhibits the reaction [lead acetate inhibits the reaction [Phenylephrine results in increased vasoconstriction]], in Aorta (PMID 32791093)
- NG-Nitroarginine Methyl Ester inhibits the reaction [N-arachidonylglycine inhibits the reaction [Phenylephrine results in increased vasoconstriction]], in Mesenteric Arteries (PMID 27890711)
- NG-Nitroarginine Methyl Ester inhibits the reaction [naringenin inhibits the reaction [Phenylephrine results in increased vasoconstriction]], in Aorta (PMID 34411564)
- NG-Nitroarginine Methyl Ester inhibits the reaction [nothofagin inhibits the reaction [Phenylephrine results in increased vasoconstriction]], in Kidney (PMID 32554038)
- NG-Nitroarginine Methyl Ester promotes the reaction [Phenylephrine results in increased vasoconstriction], in Aorta, Thoracic (PMID 31415774)
- NG-Nitroarginine Methyl Ester promotes the reaction [Phenylephrine results in increased vasoconstriction], in Aorta (PMID 32791093)
- Nicotine inhibits the reaction [Phenylephrine results in increased vasoconstriction], in Kidney, Blood Vessels (PMID 18533147)
- Nifedipine inhibits the reaction [Phenylephrine results in increased vasoconstriction], in Aorta (PMID 28741374)
- Nitric Oxide inhibits the reaction [Phenylephrine results in increased vasoconstriction], in Mesenteric Arteries (PMID 11429390)
- Nitric Oxide inhibits the reaction [Phenylephrine results in increased vasoconstriction], in Aorta (PMID 18801486)
- Nitroprusside inhibits the reaction [Phenylephrine results in increased vasoconstriction], in Aorta (PMID 10744360, 18801486, 8001219)
- Nitroprusside inhibits the reaction [Phenylephrine results in increased vasoconstriction], in Thoracic Arteries (PMID 30244120)
- Nitroprusside inhibits the reaction [Phenylephrine results in increased vasoconstriction], in Mesenteric Arteries (PMID 31054354, 32980420)
- Nitroprusside inhibits the reaction [Phenylephrine results in increased vasoconstriction], in Aorta, Thoracic (PMID 24932781, 31415774, 38229310)
- nothofagin inhibits the reaction [Phenylephrine results in increased vasoconstriction], in Kidney (PMID 32554038)
- N-(oxo-5,6-dihydrophenanthridin-2-yl)-N,N-dimethylacetamide hydrochloride inhibits the reaction [EDN1 protein inhibits the reaction [Acetylcholine inhibits the reaction [Phenylephrine results in increased vasoconstriction]]], in Aorta, Thoracic (PMID 24932781)
- N-(oxo-5,6-dihydrophenanthridin-2-yl)-N,N-dimethylacetamide hydrochloride inhibits the reaction [EDN1 protein promotes the reaction [Phenylephrine results in increased vasoconstriction]], in Aorta, Thoracic (PMID 24932781)
- NS 1619 inhibits the reaction [Phenylephrine results in increased vasoconstriction], in Thoracic Arteries (PMID 30244120)
- Ouabain inhibits the reaction [Phenylephrine results in increased vasoconstriction], in Aorta (PMID 11834625, 15477225)
- Ouabain inhibits the reaction [Phenylephrine results in increased vasoconstriction], in Mesenteric Arteries (PMID 11834625, 15302685)
- paxilline inhibits the reaction [naringenin inhibits the reaction [Phenylephrine results in increased vasoconstriction]], in Aorta (PMID 34411564)
- [PD 123319 co-treated with NG-Nitroarginine Methyl Ester] inhibits the reaction [lead acetate inhibits the reaction [Phenylephrine results in increased vasoconstriction]], in Aorta (PMID 32791093)
- [PD 123319 co-treated with NG-Nitroarginine Methyl Ester] promotes the reaction [Phenylephrine results in increased vasoconstriction], in Aorta (PMID 32791093)
- PD 123319 inhibits the reaction [lead acetate inhibits the reaction [Phenylephrine results in increased vasoconstriction]], in Aorta (PMID 32791093)
- perfluorooctane sulfonic acid inhibits the reaction [Acetylcholine inhibits the reaction [Phenylephrine results in increased vasoconstriction]], in Mesenteric Arteries (PMID 32980420)
- perfluorooctane sulfonic acid inhibits the reaction [Nitroprusside inhibits the reaction [Phenylephrine results in increased vasoconstriction]], in Mesenteric Arteries (PMID 32980420)
- Phenylephrine deficiency results in increased vasoconstriction, in Lung (PMID 10746533)
- Phenylephrine results in increased vasoconstriction, in Pulmonary Artery (PMID 1443750, 16368379)
- Phenylephrine results in increased vasoconstriction, in Lung (PMID 17179254)
- Phenylephrine results in increased vasoconstriction, in Aorta (PMID 10744360, 11501167, 11834625)
- Phenylephrine results in increased vasoconstriction, in Cardiovascular System (PMID 19337130, 3477130)
- Phenylephrine results in increased vasoconstriction, in Mesenteric Artery, Superior (PMID 14751409, 7498971)
- Phenylephrine results in increased vasoconstriction, in Carotid Arteries (PMID 14751409, 2727987)
- Phenylephrine results in increased vasoconstriction, in Kidney, Blood Vessels (PMID 12021577, 16293681, 18533147)
- Phenylephrine results in increased vasoconstriction, in Aorta, Thoracic (PMID 10201690, 1319121, 15950416)
- Phenylephrine results in increased vasoconstriction, in Mesenteric Arteries (PMID 11429390, 11448484, 11834625)
- Phenylephrine results in increased vasoconstriction, in Tail, Arteries (PMID 11834625)
- Phenylephrine results in increased vasoconstriction, in Muscle, Skeletal (PMID 11230718)
- Phenylephrine results in increased vasoconstriction, in Pulmonary Artery, Muscle, Smooth, Vascular (PMID 15155272)
- Phenylephrine results in increased vasoconstriction, in Thoracic Arteries (PMID 30244120)
- Phenylephrine results in increased vasoconstriction, in Lung, Blood Vessels (PMID 8864526)
- Phenylephrine results in increased vasoconstriction, in Kidney, Arteries (PMID 9647448)
- Phenylephrine results in increased vasoconstriction, in Hindlimb, Blood Vessels (PMID 11327630)
- Phenylephrine results in increased vasoconstriction, in Hindlimb (PMID 6088827)
- Phenylephrine results in increased vasoconstriction, in Arteries (PMID 35598716, 8230891)
- Phenylephrine results in increased vasoconstriction, in Carotid Artery, Common (PMID 12873913)
- Phenylephrine results in increased vasoconstriction, in Tail, Arteries, Muscle, Smooth, Vascular (PMID 16119005)
- Phenylephrine results in increased vasoconstriction, in Liver, Blood Vessels (PMID 3104084)
- Phenylephrine results in increased vasoconstriction, in Femoral Artery (PMID 17321519)
- Phenylephrine results in increased vasoconstriction, in Testis (PMID 2899445)
- Phenylephrine results in increased vasoconstriction, in Adipose Tissue (PMID 2899445)
- Phenylephrine results in increased vasoconstriction, in Muscles (PMID 2899445)
- Phenylephrine results in increased vasoconstriction, in Spleen (PMID 2899445)
- Phenylephrine results in increased vasoconstriction, in Gastrointestinal Tract (PMID 2899445)
- Phenylephrine results in increased vasoconstriction, in Mesenteric Arteries, Arterioles (PMID 16005988)
- Phenylephrine results in increased vasoconstriction, in Nasal Septum, Veins (PMID 21108952)
- Phenylephrine results in increased vasoconstriction, in Kidney (PMID 32554038, 33476711)
- Pinacidil inhibits the reaction [Phenylephrine results in increased vasoconstriction], in Aorta, Thoracic (PMID 10201690)
- Pinacidil inhibits the reaction [Phenylephrine results in increased vasoconstriction], in Thoracic Arteries (PMID 30244120)
- [Plant Extracts co-treated with Potassium deficiency] inhibits the reaction [Phenylephrine deficiency results in increased vasoconstriction], in Aorta, Thoracic (PMID 15950416)
- Plant Extracts inhibits the reaction [Phenylephrine results in increased vasoconstriction], in Aorta, Thoracic (PMID 15950416)
- [polyethylene glycol-superoxide dismutase co-treated with acetovanillone] inhibits the reaction [EDN1 protein inhibits the reaction [Acetylcholine inhibits the reaction [Phenylephrine results in increased vasoconstriction]]], in Aorta, Thoracic (PMID 24932781)
- [polyethylene glycol-superoxide dismutase co-treated with acetovanillone] inhibits the reaction [EDN1 protein promotes the reaction [Phenylephrine results in increased vasoconstriction]], in Aorta, Thoracic (PMID 24932781)
- polyethylene glycol-superoxide dismutase inhibits the reaction [AGT protein inhibits the reaction [Acetylcholine inhibits the reaction [Phenylephrine results in increased vasoconstriction]]], in Aorta, Thoracic (PMID 17374653)
- Potassium Chloride inhibits the reaction [nothofagin inhibits the reaction [Phenylephrine results in increased vasoconstriction]], in Kidney (PMID 32554038)
- [Propofol co-treated with Phenylephrine] results in increased vasoconstriction, in Lung (PMID 17179254)
- quercetin 3-O-glucuronide inhibits the reaction [Ditiocarb inhibits the reaction [Acetylcholine inhibits the reaction [Phenylephrine results in increased vasoconstriction]]], in Aorta (PMID 18801486)
- quercetin 3-O-glucuronide inhibits the reaction [Ditiocarb inhibits the reaction [Nitric Oxide inhibits the reaction [Phenylephrine results in increased vasoconstriction]]], in Aorta (PMID 18801486)
- quercetin 3-O-glucuronide inhibits the reaction [EDN1 protein inhibits the reaction [Acetylcholine inhibits the reaction [Phenylephrine results in increased vasoconstriction]]], in Aorta (PMID 18801486)
- quercetin 3'-sulfate inhibits the reaction [Ditiocarb inhibits the reaction [Acetylcholine inhibits the reaction [Phenylephrine results in increased vasoconstriction]]], in Aorta (PMID 18801486)
- quercetin 3'-sulfate inhibits the reaction [Ditiocarb inhibits the reaction [Nitric Oxide inhibits the reaction [Phenylephrine results in increased vasoconstriction]]], in Aorta (PMID 18801486)
- Quercetin inhibits the reaction [AGT protein inhibits the reaction [Acetylcholine inhibits the reaction [Phenylephrine results in increased vasoconstriction]]], in Aorta, Thoracic (PMID 17374653)
- Quercetin inhibits the reaction [Ditiocarb inhibits the reaction [Acetylcholine inhibits the reaction [Phenylephrine results in increased vasoconstriction]]], in Aorta (PMID 18801486)
- Quercetin inhibits the reaction [Ditiocarb inhibits the reaction [Nitric Oxide inhibits the reaction [Phenylephrine results in increased vasoconstriction]]], in Aorta (PMID 18801486)
- Quercetin inhibits the reaction [EDN1 protein inhibits the reaction [Acetylcholine inhibits the reaction [Phenylephrine results in increased vasoconstriction]]], in Aorta (PMID 18801486)
- Quercetin inhibits the reaction [EDN1 protein promotes the reaction [Phenylephrine results in increased vasoconstriction]], in Aorta (PMID 18436224)
- Quercetin inhibits the reaction [Nitric Oxide inhibits the reaction [Phenylephrine results in increased vasoconstriction]], in Aorta (PMID 18801486)
- Quercetin inhibits the reaction [Phenylephrine results in increased vasoconstriction], in Aorta (PMID 18801486)
- Quercetin metabolite inhibits the reaction [Ditiocarb inhibits the reaction [Acetylcholine inhibits the reaction [Phenylephrine results in increased vasoconstriction]]], in Aorta (PMID 18801486)
- Quercetin metabolite inhibits the reaction [Ditiocarb inhibits the reaction [Nitric Oxide inhibits the reaction [Phenylephrine results in increased vasoconstriction]]], in Aorta (PMID 18801486)
- Rimonabant inhibits the reaction [N-arachidonylglycine inhibits the reaction [Phenylephrine results in increased vasoconstriction]], in Mesenteric Arteries (PMID 27890711)
- Sertraline inhibits the reaction [Phenylephrine results in increased vasoconstriction], in Aorta (PMID 15770431)
- Sildenafil Citrate inhibits the reaction [Phenylephrine results in increased vasoconstriction], in Pulmonary Artery, Muscle, Smooth, Vascular (PMID 15155272)
- Sildenafil Citrate inhibits the reaction [Phenylephrine results in increased vasoconstriction], in Pulmonary Artery (PMID 16368379)
- [sodium arsenite results in increased abundance of Arsenic] promotes the reaction [Phenylephrine results in increased vasoconstriction], in Aorta (PMID 35598369)
- soybean oil, phospholipid emulsion inhibits the reaction [Bepridil inhibits the reaction [Phenylephrine results in increased vasoconstriction]], in Aorta (PMID 28741374)
- soybean oil, phospholipid emulsion inhibits the reaction [Nifedipine inhibits the reaction [Phenylephrine results in increased vasoconstriction]], in Aorta (PMID 28741374)
- soybean oil, phospholipid emulsion inhibits the reaction [Verapamil inhibits the reaction [Phenylephrine results in increased vasoconstriction]], in Aorta (PMID 28741374)
- Tadalafil inhibits the reaction [Phenylephrine results in increased vasoconstriction], in Pulmonary Artery (PMID 16368379)
- Tetraethylammonium affects the reaction [Aluminum Chloride promotes the reaction [Phenylephrine results in increased vasoconstriction]], in Aorta (PMID 28826906)
- Tetraethylammonium inhibits the reaction [nothofagin inhibits the reaction [Phenylephrine results in increased vasoconstriction]], in Kidney (PMID 32554038)
- Tetraethylammonium promotes the reaction [Phenylephrine results in increased vasoconstriction], in Aorta (PMID 28826906)
- tributyltin promotes the reaction [[NG-Nitroarginine Methyl Ester co-treated with Phenylephrine] results in increased vasoconstriction], in Aorta, Thoracic (PMID 34902535)
- tributyltin promotes the reaction [Phenylephrine results in increased vasoconstriction], in Aorta, Thoracic (PMID 34902535)
- Tryptamines analog promotes the reaction [Phenylephrine results in increased vasoconstriction], in Cardiovascular System (PMID 3477130)
- Vardenafil Dihydrochloride inhibits the reaction [Phenylephrine results in increased vasoconstriction], in Pulmonary Artery (PMID 16368379)
- Verapamil inhibits the reaction [Phenylephrine results in increased vasoconstriction], in Aorta (PMID 28741374)
- Wortmannin inhibits the reaction [lead acetate inhibits the reaction [Phenylephrine results in increased vasoconstriction]], in Aorta (PMID 32791093)
- Wortmannin promotes the reaction [Phenylephrine results in increased vasoconstriction], in Aorta (PMID 32791093)
